SRF1 (SGD:S000002291)
GO-CAM causal activity model. Organism: Saccharomyces cerevisiae S288C.

Annotated activities:
- SRF1 has no recorded molecular function [GO_REF:0000015]
- SRF1 acts in positive regulation of catalytic activity [PMID 21347278]
Other statements:
- SRF1 (located in cell periphery) [PMID 26928762]
- SRF1 (located in fungal-type vacuole) [PMID 26928762]